Caption: Schematic interpretation of the GPCR-mediated signaling pathway of 20E (20E-GPCR pathway). 20E binds to GPCRs to activate Gαs and Gαq, respectively, to trigger a further signal cascade (1). 20E via Gαq and PLC activates STIM to induce SOCE to activate PKC, which induces USP phosphorylation and acetylation to form the P-EcR/P-USP-Ac transcription complex that promotes 20E pathway gene expression (2). 20E via Gαs and PKA enhances gene transcription (3). 20E regulates β-arrestin-1 and GRK2 phosphorylation and cell membrane migration to induce GPCR internalization or desensitization to terminate 20E signaling via a negative feedback mechanism (4)
Paper: G protein-coupled receptors function as cell membrane receptors for the steroid hormone 20-hydroxyecdysone. Xiao-Fan Zhao. Cell Commun Signal. 2020;18:146. PMC7488307, Fig. 1
Pathway figure: Schematic interpretation of the GPCR-mediated signaling pathway of 20E (20E-GPCR pathway)
